Altered, Neuroanatomy
Key event 186, AOP-Wiki

Level of organisation: Organ
Organ: brain
Component: process anatomical structure development (GO:0048856), object nervous system (UBERON:0001016), action abnormal
Downstream events: Altered, Neurophysiology
Taxa (evidence): human (high), rat (high)

Part of:
- XX Inhibition of Sodium Iodide Symporter and Subsequent Adverse Neurodevelopmental Outcomes in Mammals (AOP 65, as key event)

How it works:
TH signalling controls a number of major anatomical processes in development that if altered will lead to permanently abnormal brain morphology. These processes include differentiation of neurons and glia from progenitor cells, neuronal migration, and myelination of axonal processes. The evidence supporting a role of TH in these neurodevelopmental processes is strong. Evidence from human is primarily from studies of iodine-deficient children and children with congenital hypothyroidism (CH)(Zoeller and Rovet, 2004). Animal models using rats and mice, as well as in vitro studies, have provided ample evidence of TH control of these processes (Gilbert and Zoeller, 2010). Below are brief descriptions of the impact of TH insufficiency on two of these processes.
Altered Neuronal Migration: Effects of TH insufficiency on specific developmental events are reflected in alterations in brain structure. Altered lamination and cellular morphology in cerebellum (Koibuchi and Chin, 2000; Morte et al., 2004; Farwell and Dubord-Tomasetti, 1999), hippocampus (Madeira et al., 1991), and the neocortex (Auso et al., 2003; Cuevas et al., 2005) have been documented. In addition presence of aberrantly placed neuronal cells in the corpus callosum have been described (Gilbert et al., 2014, Powell et al., 2012; Shibutani et al., 2009).
Altered Axonal Myelination: Nerve conduction is accelerated by the insulation formed by oligodendrocytes of the myelin sheath that surround axons of many nerve fibers. Reduced size and altered composition of the white matter tracts throughout the brain, the most prominent of which is the corpus callosusm, are hallmarks of severe developmental hypothyroidism (Berbel et al., 1993, 1994; Ferreira et al., 2004; Gravel and Hawkes, 1990; Ibarrola and Rodriguez-Pena, 1997; Schnoover et al., 2005). In addition, more subtle abnormalities have been described in white matter tracks including corpus callosum and anterior commissure following more modest reductions in circulating levels of TH in the neonatal period (Sharlin et al., 2008).

How it is measured or detected:
Data in support of this key event have been collected using a wide variety of standard biochemical, histological and anatomical methods (eg., morphometrics, immunohistochemical staining, in situ hybridation) and imaging procedures. Many of methods applied to reveal anatomical abnormalities are routine neurohistopatholgical procedures similar to those recommended in EPA and OECD developmental neurotoxicity guidelines. Subtle changes in cytoarchitecure such as seen in the neocortex depend on more specialized birth dating procedures and staining techniques. Some alterations in brain structure are transient in nature and depend on appropriate timing for detection.

Taxonomic applicability:
The majority of the evidence supporting this KE comes from rodent studies. However, amphibians display vast structural remodelling during metamorphosis that is TH-dependent and share common TH signaling pathways with rat brain development.

References:
Auso E, et al. A moderate and transient deficiency of maternal thyroid function at the beginning of fetal neocorticogenesis alters neuronal migration. Endocrinology 2004, 145(9), 4037-4047.
Berbel, P., A. Guadano-Ferraz, et al. (1994). Role of thyroid hormones in the maturation of interhemispheric connections in rats. Behav Brain Res 64(1-2): 9-14.
Berbel, P., A. Guadano-Ferraz, et al. (1993). Organization of auditory callosal connections in hypothyroid adult rats. Eur J Neurosci 5(11): 1465-78.
Cuevas E, et al. Transient maternal hypothyroxinemia at onset of corticogenesis alters tangential migration of medial ganglionic eminence-derived neurons. Eur J Neurosci 2005, 22(3), 541-551.
Farwell AP, Dubord-Tomasetti SA. Thyroid hormone regulates the extracellular organization of laminin on astrocytes. Endocrinology 1999, 140(11), 5014-5021.
Ferreira, A. A., J. C. Nazario, et al. (2004). Effects of experimental hypothyroidism on myelin sheath structural organization. J Neurocytol 33(2): 225-31.
Gilbert ME, Ramos RL, McCloskey DP, Goodman JH. Subcortical band heterotopia in rat offspring following maternal hypothyroxinaemia: structural and functional characteristics. J Neuroendocrinol. 2014 Aug;26(8):528-41.
Gilbert M, Zoeller R. Thyroid hormone - impact on the developing brain: Possible mechanisms of neurotoxicity. In: Harry GJ T, HA ed. Neurotoxicology, 3rd edition Vol 3. New York: Informa Healthcare USA, Inc; 2010:79-111.
Gravel C Hawkes R. Maturation of the corpus callosum of the rat: I. Influence of thyroid hormones on the topography of callosal projections. J Comp Neurol 1990, 291(1), 128-146.
Ibarrola, N. and A. Rodriguez-Pena (1997). "Hypothyroidism coordinately and transiently affects myelin protein gene expression in most rat brain regions during postnatal development." Brain Res 752(1-2): 285-93.
Koibuchi N, Chin WW. Thyroid hormone action and brain development. Trends Endocrinol Metab 2000, 11(4), 123-128.
Madeira, MD, et al. Effects of hypothyroidism upon the granular layer of the dentate gyrus in male and female adult rats: a morphometric study. J Comp Neurol 1991, 314(1), 171-186.
Morte B, et al. Aberrant maturation of astrocytes in thyroid hormone receptor alpha 1 knockout mice reveals an interplay between thyroid hormone receptor isoforms. Endocrinology 2004, 145(3), 1386-1391.
Powell MH, Nguyen HV, Gilbert M, Parekh M, Colon-Perez LM, Mareci TH, Montie E. Magnetic resonance imaging and volumetric analysis: novel tools to study the effects of thyroid hormone disruption on white matter development. Neurotoxicology. 2012 Oct;33(5):1322-9.
Schoonover, C. M., M. M. Seibel, et al. (2004). Thyroid hormone regulates oligodendrocyte accumulation in developing rat brain white matter tracts. Endocrinology 145(11): 5013-20.
Sharlin DS, et al. The balance between oligodendrocyte and astrocyte production in major white matter tracts is linearly related to serum total thyroxine. Endocrinology 2008, 149(5), 2527-2536.
Shibutani M, Woo GH, Fujimoto H, Saegusa Y, Takahashi M, Inoue K, Hirose M, Nishikawa A. Assessment of developmental effects of hypothyroidism in rats from in utero and lactation exposure to anti-thyroid agents. Reproductive toxicology (Elmsford, NY). 2009;28(3):297-307.
Zoeller, R. T. and. Rovet, J. Timing of thyroid hormone action in the developing brain: clinical observations and experimental findings. J Neuroendocrinol, 2004; 16(10): 809-18.